Chorismate biosynthesis in Actinobacillus pleuropneumoniae (Haemophilus pleuropneumoniae)

Class: Metabolic intermediate biosynthesis

Sub-pathway: chorismate from D-erythrose 4-phosphate and phosphoenolpyruvate
Step 3 of 7: 3-dehydroquinate dehydratase, gene aroQ, UniProt P43877, EC 4.2.1.10
  3-dehydroquinate = 3-dehydroshikimate + H2O [RHEA:21096]
  Function: Catalyzes a trans-dehydration via an enolate intermediate.
